A biochemical reaction

Equation:
4-Aminobenzoate <=> Aniline + CO2

Compounds:
  CO2 (C00011, CO2)
  Aniline (C00292, C6H7N)
  4-Aminobenzoate (C00568, C7H7NO2)

Substrate-product pairs:
  Aniline / 4-Aminobenzoate (RC00391)

This reaction is 4-aminobenzoate carboxy-lyase.
KEGG reaction R01860

Enzymes:
  aminobenzoate decarboxylase (EC 4.1.1.24)

Cross-references:
  RHEA: 24203
